Type: protein
Organism: Homo sapiens

Curated causal relations that act on it:
- GCG (Pro-glucagon) up-regulates the activity of [this protein] by binding.
  Evidence (PMID 35065096; Homo sapiens, pancreatic beta cell): GLP-1 and GIP exert their physiological actions via stimulation of the two G protein-coupled receptors (GPCRs): the GLP-1 receptor (GLP-1R) and the GIP receptor (GIPR), respectively.
- GCG (Pro-glucagon) up-regulates [this protein] by binding.
  Evidence (PMID 7937318; Homo sapiens, B-lymphocyte): In the present study we stably expressed the rat b-cell glp-i receptor in cho cells and studied binding characteristics and receptor activation utilizing the naturally occurring receptor agonist glp-i(7-36)-amide (glp-i), the proglucagon-derived glp-i-related peptide oxyntomodulin, the glp-i receptor agonist exendin-4, and the specific antagonist exendin
- MAFA (Transcription factor MafA) increases the expression of [this protein] by transcriptional regulation (indirect).
  Evidence (PMID 17149590; Homo sapiens): the expression of important beta cell genes, e.g. those encoding solute carrier family 2 (facilitated glucose transporter), member 2 (formerly known as GLUT2), pancreatic and duodenal homeobox factor 1 (PDX1), NK6 transcription factor-related, locus 1 (NKX6-1), [this protein] ([this protein]), prohormone convertase 1/3 (PCSK1) and pyruvate carboxylase (PC), was regulated positively by MAFA and negatively by DN-MAFA.

Regulated entity: GLP1R
Identifier: P43220
Protein name: Glucagon-like peptide 1 receptor